A biotransformation pathway from the EAWAG-SOIL package
The degradation of SYN545192 in dark, aerobic laboratory soil was very slow in the 5 soils studied. The only metabolite identified under these conditions was the desmethyl metabolite SYN546206. Levels of SYN546206 in all the laboratory soils were low but tended to increase gradually throughout the incubation to a maximum of 4.7% AR after 365 days in the readily extractable residues (maximum 5.6% when the residues from the harsh extraction were added). A number of other minor discrete unknown metabolites were also observed, none of which exceeded 5% AR. By the end of the aerobic soil incubations at 365 days after treatment (DAT) levels of evolved carbon dioxide and unextracted residues had reached maxima of 5.6% AR and 20.6% AR respectively, there were no significant differences between the radiolabels.

Pathway: Benzovindiflupyr (enviPath, EAWAG-SOIL).